G7345-MONOMER (cpd29279) in ModelSEED biochemistry

Formed in:
- EG11285-MONOMER + MONOMER0-4141 <=> G7345-MONOMER + MONOMER0-4147 (rxn28740)
Consumed in:
- ATP + G7345-MONOMER <=> ADP + MONOMER0-4141 (rxn28739)